long-chain-fatty-acyl-glutamate deacylase
Rhea reaction RHEA:17517

Enzyme classification: EC 3.5.1.55, long-chain-fatty-acyl-glutamate deacylase
Equation: an N-(long-chain-fatty-acyl)-L-glutamate + H2O = a long-chain fatty acid + L-glutamate
Left side:
- an N-(long-chain-fatty-acyl)-L-glutamate [N-(long-chain-fatty-acyl)-L-glutamate]: CHEBI:17583; formula C6H6NO5R, charge -2; SMILES *C(=O)N[C@@H](CCC(=O)[O-])C(=O)[O-]
- H2O [water]: CHEBI:15377; formula H2O, charge 0; SMILES O
Right side:
- a long-chain fatty acid [long-chain fatty acid anion]: CHEBI:57560; formula CO2R, charge -1; SMILES *C(=O)[O-]
- L-glutamate [L-glutamate(1−)]: CHEBI:29985; formula C5H8NO4, charge -1; SMILES [NH3+][C@@H](CCC(=O)[O-])C(=O)[O-]
Reaction SMILES (left to right): *C(=O)N[C@@H](CCC(=O)[O-])C(=O)[O-].[H]O[H]>>*C(=O)[O-].[NH3+][C@@H](CCC(=O)[O-])C(=O)[O-]
Status: approved, chemically balanced.
Gene Ontology function: GO:0008421 long-chain fatty-acyl-glutamate deacylase activity
Cross-references: MetaCyc 3.5.1.55-RXN; KEGG R02040

Literature: PMID:7096313
